C2b-C4a:C2b+*-*+O4a:C2y-C2y
KEGG reaction class RC02575 (atom-type changes at the reaction centre, the different atoms and the matched atoms)

[Substrate-product pairs]
- Zeaxanthin / (3S)-3-Hydroxycyclocitral
- (3S)-3-Hydroxycyclocitral / beta-Citraurin

[Reactions]
- Zeaxanthin + 2 Oxygen <=> Crocetin dialdehyde + 2 (3S)-3-Hydroxycyclocitral (R09603)
- Zeaxanthin + Oxygen <=> beta-Citraurin + (3S)-3-Hydroxycyclocitral (R10843)
- beta-Citraurin + Oxygen <=> Crocetin dialdehyde + (3S)-3-Hydroxycyclocitral (R10844)

[Pathways]
- Biosynthesis of various plant secondary metabolites (rn00999)

[Orthologs]
- crocetin dialdehyde synthase [EC:1.13.11.84] (K22458)
